DAPK3
Type: protein
Organism: Homo sapiens
Identifier: O43293
Protein name: Death-associated protein kinase 3

Curated causal relations that act on it:
- DAPK3 (Death-associated protein kinase 3) up-regulates DAPK3 by phosphorylation at Thr265 (KDPKRRMtIAQSLEH), Thr180 (EFKNIFGtPEFVAPE), Thr225 (LGETKQEtLTNISAV), Ser311 (EYTIKSHsSLPPNNS), Thr306 (TTRLKEYtIKSHSSL), Thr299 (PERRRLKtTRLKEYT).
  Evidence (PMID 15611134; Homo sapiens): Mutational analysis showed that phosphorylation of thr180 in the kinase activation t-loop, thr225 in the substrate-binding groove, and thr265 in kinase subdomain x is essential for full zipk autophosphorylation and activity toward exogenous substrates.
  Evidence (PMID 15611134; Homo sapiens): Zipk autophosphorylates in vitrowe have identified six phosphorylation sites in zipk that regulate both its enzyme activity and localization, including thr180, thr225, thr265, thr299, thr306, and ser311.
  Evidence (PMID 15611134; Homo sapiens): Zipk autophosphorylates in vitrowe have identified six phosphorylation sites in zipk that regulate both its enzyme activity and localization, including thr180, thr225, thr265, thr299, thr306, and ser311
  Evidence (PMID 15611134; Homo sapiens): Zipk autophosphorylates in vitrowe have identified six phosphorylation sites in zipk that regulate both its enzyme activity and localization, including thr180, thr225, thr265, thr299, thr306, and ser311.Abrogation of phosphorylation of thr299, thr306, and ser311 had little effect on enzyme activity, but mutation of thr299 and thr300 to alanine resulted in redistribution of zipk from the cytosol to the nucleus
- ROCK1 (Rho-associated protein kinase 1) up-regulates the activity of DAPK3 by phosphorylation.
  Evidence (PMID 25723491; Homo sapiens): ROCK1 phosphorylates and activates ZIPK suggesting that at least some of these physiological functions may require both enzymes.